MNXR164515: reaction in the MetaNetX namespace

Reaction: a [2-Cys peroxiredoxin] with a disulfide bond + H2O = a [2-Cys peroxiredoxin] with hydroxylated L-cysteine
Mass and charge balanced.

The same reaction in each source database:
- MetaCyc RXN-19954: a [2-Cys peroxiredoxin] with hydroxylated L-cysteine => a [2-Cys peroxiredoxin] with a disulfide bond + H2O
